Type: synthetic organic

Targets:
BGT1 [SLC6A12] (inhibitor, inhibition, selective; pIC50 3.7-4.7; human)
GAT1 [SLC6A1] (inhibitor, inhibition, selective; pIC50 5.1-5.4; human)

Ligand: (R)-EF-1520